RNPEPL1 (Homo sapiens): relations recorded in Comparative Toxicogenomics Database
Pathway Commons computed the links between genes from records about chemicals. Many just mean that two genes share a chemical or a treatment in the cited papers.

RNPEPL1 is affected by CGP 52608 [PMID 28238834]; Delta(9)-tetrahydrocannabinol [PMID 32103029]; N(alpha)-methyl-L-tryptophan [PMID 31054353]; aflatoxin B1 [PMID 27153756]; aristolochic acid A [PMID 33212167]; benzo[a]pyrene [PMID 27901495]; choline [PMID 17616785]; cobalt dichloride [PMID 19320972]; copper(II) sulfate [PMID 19549813]; disodium selenite [PMID 18175754]; nickel sulfate [PMID 22714537]; ozone [PMID 35430440].
RNPEPL1 is in a complex with RORA.